MNXR162664: 2-succinyl-6-hydroxy-2,4-cyclohexadiene-1-carboxylate synthase

Reaction: 2-Succinyl-5-enolpyruvyl-6-hydroxy-3-cyclohexene-1-carboxylate (MNXM1094116) = pyruvate (MNXM23) + 2-succinyl-6-hydroxycyclohexa-2,4-diene-1-carboxylic acid (MNXM727527)
Not balanced or not checked.
Compounds:
- 2-Succinyl-5-enolpyruvyl-6-hydroxy-3-cyclohexene-1-carboxylate (MNXM1094116; biggM:sephcpc)
- pyruvate (MNXM23; chebi:15361), C3H3O3, charge -1, SMILES CC(=O)C(=O)[O-]
- 2-succinyl-6-hydroxycyclohexa-2,4-diene-1-carboxylic acid (MNXM727527; chebi:11656), C11H12O6, charge 0, SMILES O=C(O)CCC(=O)C1=CC=CC(O)C1C(=O)O

The same reaction in each source database:
- BiGG SHCHCS_h (2-succinyl-6-hydroxy-2,4-cyclohexadiene-1-carboxylate synthase): Pyruvate + 2-Succinyl-6-hydroxy-2,4-cyclohexadiene-1-carboxylate = 2-Succinyl-5-enolpyruvyl-6-hydroxy-3-cyclohexene-1-carboxylate
